# [125I]neurotensin (human, mouse, rat)
Type: peptide

Targets:
NTS1 receptor [Ntsr1] (agonist, full agonist; pKd 9.6-9.9; rat; PMID 7746272, 12869647)
NTS2 receptor [Ntsr2] (agonist, full agonist; pKd 8.6; mouse; PMID 8795617, 9480852)
NTS2 receptor [Ntsr2] (agonist, full agonist; pIC50 9.1; rat; PMID 8647296)